ORC5: pathway-derived functional interactions
Reactome functional interaction network. Organism: Homo sapiens.

- ORC5 acts on [activation] POLA1, POLA2, POLE, POLE2, POLE3, POLE4, PRIM1, PRIM2.
- ORC5 is acted on by [activation, same complex, shared input] CDC6.
- ORC5 is acted on by [activation, same complex] MCM8.
- ORC5 is acted on by [catalysis, same complex, shared input] CDK2.
- ORC5 is acted on by [catalysis] ATR, ATRIP.
- ORC5 is functionally linked, without direction, to [same complex, shared input] CCNB1, CDC45, CDC7, CDK1, CDT1, CLSPN, DBF4, MCM10, MCM2, MCM3, MCM4, MCM5, MCM6, MCM7, ORC1, ORC2, ORC3, ORC4, ORC6, RPA1, RPA2, RPA3, RPA4.